Curated chemical-gene interactions, Comparative Toxicogenomics Database
Organism: Homo sapiens

Interactions in context:
- CYP1A2 protein results in increased metabolism of the compound (PMID 8971136)
- POR protein promotes the reaction [CYP1A2 protein results in increased metabolism of the compound] (PMID 8971136)
- the compound binds to and results in increased activity of NR1I2 protein (PMID 20024649)

Compound: terbutryne (MeSH C010347)
